Left side:
- a ganglioside GT1c [β-D-galactosyl-(1→3)-N-acetyl-β-D-galactosaminyl-(1→4)-[N-acetyl-α-neuraminosyl-(2→8)-N-acetyl-α-neuraminosyl-(2→8)-N-acetyl-α-neuraminosyl-(2→3)]-β-D-galactosyl-(1→4)-β-D-glucosyl-(1↔1')-ceramide(3−)]: CHEBI:141743; formula C63H98N5O47R2, charge -3; SMILES [1*][C@@H](O)[C@H](CO[C@@H]1O[C@H](CO)[C@@H](O[C@@H]2O[C@H](CO)[C@H](O[C@@H]3O[C@H](CO)[C@H](O)[C@H](O[C@@H]4O[C@H](CO)[C@H](O)[C@H](O)[C@H]4O)[C@H]3NC(C)=O)[C@H](O[C@]3(C(=O)[O-])C[C@H](O)[C@@H](NC(C)=O)[C@H]([C@H](O)[C@@H](CO)O[C@]4(C(=O)[O-])C[C@H](O)[C@@H](NC(C)=O)[C@H]([C@H](O)[C@@H](CO)O[C@]5(C(=O)[O-])C[C@H](O)[C@@H](NC(C)=O)[C@H]([C@H](O)[C@H](O)CO)O5)O4)O3)[C@H]2O)[C@H](O)[C@H]1O)NC([2*])=O
- CMP-N-acetyl-beta-neuraminate [CMP-N-acetyl-β-neuraminate(2−)]: CHEBI:57812; formula C20H29N4O16P, charge -2; SMILES CC(=O)N[C@H]1[C@H]([C@H](O)[C@H](O)CO)O[C@](OP(=O)([O-])OC[C@H]2O[C@@H](n3ccc(N)nc3=O)[C@H](O)[C@@H]2O)(C(=O)[O-])C[C@@H]1O
Right side:
- a ganglioside GQ1c [α-Neu5Ac-(2→3)-β-Gal-(1→3)-β-GalNAc-(1→4)-[α-Neu5Ac-(2→8)-α-Neu5Ac-(2→8)-α-Neu5Ac-(2→3)]-β-Gal-(1→4)-β-Glc-Cer(4−)]: CHEBI:90513; formula C74H114N6O55R2, charge -4; SMILES *C(=O)N[C@@H](CO[C@@H]1O[C@H](CO)[C@@H](O[C@@H]2O[C@H](CO)[C@H](O[C@@H]3O[C@H](CO)[C@H](O)[C@H](O[C@@H]4O[C@H](CO)[C@H](O)[C@H](O[C@]5(C(=O)[O-])C[C@H](O)[C@@H](NC(C)=O)[C@H]([C@H](O)[C@H](O)CO)O5)[C@H]4O)[C@H]3NC(C)=O)[C@H](O[C@]3(C(=O)[O-])C[C@H](O)[C@@H](NC(C)=O)[C@H]([C@H](O)[C@@H](CO)O[C@]4(C(=O)[O-])C[C@H](O)[C@@H](NC(C)=O)[C@H]([C@H](O)[C@@H](CO)O[C@]5(C(=O)[O-])C[C@H](O)[C@@H](NC(C)=O)[C@H]([C@H](O)[C@H](O)CO)O5)O4)O3)[C@H]2O)[C@H](O)[C@H]1O)[C@@H](*)O
- CMP [cytidine 5'-monophosphate(2−)]: CHEBI:60377; formula C9H12N3O8P, charge -2; SMILES Nc1ccn([C@@H]2O[C@H](COP(=O)([O-])[O-])[C@@H](O)[C@H]2O)c(=O)n1
- H(+) [hydron]: CHEBI:15378; formula H, charge 1; SMILES [H+]
Reaction SMILES (left to right): [1*][C@@H](O)[C@H](CO[C@@H]1O[C@H](CO)[C@@H](O[C@@H]2O[C@H](CO)[C@H](O[C@@H]3O[C@H](CO)[C@H](O)[C@H](O[C@@H]4O[C@H](CO)[C@H](O)[C@H](O)[C@H]4O)[C@H]3NC(C)=O)[C@H](O[C@]3(C(=O)[O-])C[C@H](O)[C@@H](NC(C)=O)[C@]([H])([C@H](O)[C@@H](CO)O[C@]4(C(=O)[O-])C[C@H](O)[C@@H](NC(C)=O)[C@]([H])([C@H](O)[C@@H](CO)O[C@]5(C(=O)[O-])C[C@H](O)[C@@H](NC(C)=O)[C@]([H])([C@H](O)[C@H](O)CO)O5)O4)O3)[C@H]2O)[C@H](O)[C@H]1O)NC([2*])=O.[H][C@@]1([C@H](O)[C@H](O)CO)O[C@](OP(=O)([O-])OC[C@H]2O[C@@H](N3C=CC(N)=NC3=O)[C@H](O)[C@@H]2O)(C(=O)[O-])C[C@H](O)[C@H]1NC(C)=O>>*C(=O)N[C@@H](CO[C@@H]1O[C@H](CO)[C@@H](O[C@@H]2O[C@H](CO)[C@H](O[C@@H]3O[C@H](CO)[C@H](O)[C@H](O[C@@H]4O[C@H](CO)[C@H](O)[C@H](O[C@]5(C(=O)[O-])C[C@H](O)[C@@H](NC(C)=O)[C@]([H])([C@H](O)[C@H](O)CO)O5)[C@H]4O)[C@H]3NC(C)=O)[C@H](O[C@]3(C(=O)[O-])C[C@H](O)[C@@H](NC(C)=O)[C@]([H])([C@H](O)[C@@H](CO)O[C@]4(C(=O)[O-])C[C@H](O)[C@@H](NC(C)=O)[C@]([H])([C@H](O)[C@@H](CO)O[C@]5(C(=O)[O-])C[C@H](O)[C@@H](NC(C)=O)[C@]([H])([C@H](O)[C@H](O)CO)O5)O4)O3)[C@H]2O)[C@H](O)[C@H]1O)[C@@H](*)O.NC1=NC(=O)N([C@@H]2O[C@H](COP(=O)([O-])[O-])[C@@H](O)[C@H]2O)C=C1.[H+]
Status: approved, chemically balanced.

Literature: PMID:7798936

These participants make up RHEA:77435: a ganglioside GT1c + CMP-N-acetyl-beta-neuraminate = a ganglioside GQ1c + CMP + H(+)
General form of 1 reaction(s):
- a ganglioside GT1c (d18:1(4E)) + CMP-N-acetyl-beta-neuraminate = a ganglioside GQ1c (d18:1(4E)) + CMP + H(+) (RHEA:47588)
